Automatic matches of the figure's words to Homo sapiens gene names (unchecked): SHH, NF2, MST1, SUFU, GLI1, SMO, PTCH1, PTCH2, DVL1, APC, EVC, EVC2, DYNC1H1, DYNC2H1, IFT172, WWC1, SAV1, HBB

Caption: (a) Multiple core components of Shh, Wnt and Hippo pathways that are under significant translational regulation are shown in blue. Pointed and blunt arrows indicate stimulation or inhibition. (b) Firefly luciferase (Fluc) reporter activity downstream of 5′-UTRs of Hippo or Shh pathway genes. Values are shown relative to HBB 5′-UTR construct indicated by the dashed line. Full-length wildtype 5′-UTRs contain multiple uAUGs (red arrows) and non-canonical initiation sites within a strong Kozak context (blue arrows). Black bars indicate activity of wildtype 5′-UTR, grey bars indicate activity of mutated 5′-UTRs in which point mutations were generated in all uAUGs (red triangles) and non-canonical initiation sites (blue triangles). (c–f) Values are shown relative to wildtype 5′-UTR constructs: uORFs initiating at uAUG (red arrows); uORFs initiating from non-canonical start sites (blue arrows); point mutations in uAUGs (red triangle); point mutations in non-canonical start sites (blue triangles). (c) Fluc activity downstream of wildtype and mutant Gli1 5′-UTR (d) or Ptch1 5′-UTR. (e) uORF overlapping with main ORF (oORF) is indicated by yellow arrows. Point mutation in the 4th uAUG reveals that it is not important for translational repression of Ptch1 5′-UTR. (f) uORFs that are in frame with main ORF are indicated by blue arrows; oORF (yellow arrows). A green triangle indicates the location of a point mutation (tg‘T'GA to tg‘A'GA). This point mutation disrupts the upstream stop codon for the 3rd and 5th uAUGs changing the two corresponding uORFs to oORFs and producing a new stop codon following the 4th uAUG changing its corresponding sequence from an oORF to an uORF. The insertion of 1 nt (‘Stop+1 frameshift') just before the CDS shifts the 3rd and 5th uAUGs in frame with the main ORF. The insertion of 2 nt (‘Stop+2 frameshift') just before the CDS shifts these uAUGs back out of frame. For data in panels (b–f) assays were performed in NIH3T3 cells. Fluc reporter activity was normalized to Fluc mRNA and transfection efficiency using co-transfected Renilla luciferase (Rluc) normalized to Rluc mRNA. Error bars represent s.d. AU, arbitrary unit; **P<0.01; *P<0.05; NS, not significant (t-test, n≥4).
Paper: Pervasive translational regulation of the cell signalling circuitry underlies mammalian development. Kotaro Fujii, et al. Nat Commun. 2017;8:14443. PMC5316868, F3
Pathway figure: Pervasive translational regulation of the cell signalling circuitry underlies mammalian development
